SEC9 (SGD:S000003241)
Organism: Saccharomyces cerevisiae S288C
Type: Gene Ontology causal activity model

Annotated activities:
- SEC9 has SNAP receptor activity [PMID 16339720]
- SEC9 acts in vesicle fusion [PMID 11001046]
- SEC9 acts in exocytosis [PMID 12913108]
Other statements:
- SEC9 (located in cellular bud neck) [PMID 26928762]
- SEC9 (located in cytosol) [PMID 26928762]
- SEC9 (part of SNARE complex) [PMID 9195974]